MNXR155711: 2,4-dienoyl-CoA reductase (NADPH) (14:4(2E,4Z,7Z,10Z))

Reaction: (2E,4Z,7Z,10Z)-tetradecatetraenoyl-CoA + NADPH = (3E,7Z,10Z)-tetradecatrienoyl-CoA + NADP(+)
Not balanced or not checked.
Compounds:
- (2E,4Z,7Z,10Z)-tetradecatetraenoyl-CoA (MNXM1094249; biggM:td24710coa)
- NADPH (MNXM738702; chebi:57783), C21H26N7O17P3, charge -4, SMILES NC(=O)C1=CN([C@@H]2O[C@H](COP(=O)([O-])OP(=O)([O-])OC[C@H]3O[C@@H](N4C=NC5=C4N=CN=C5N)[C@H](OP(=O)([O-])[O-])[C@@H]3O)[C@@H](O)[C@H]2O)C=CC1
- (3E,7Z,10Z)-tetradecatrienoyl-CoA (MNXM1094257; biggM:td3710coa)
- NADP(+) (MNXM5; chebi:58349), C21H25N7O17P3, charge -3, SMILES NC(=O)C1=CC=C[N+]([C@@H]2O[C@H](COP(=O)([O-])OP(=O)([O-])OC[C@H]3O[C@@H](N4C=NC5=C4N=CN=C5N)[C@H](OP(=O)([O-])[O-])[C@@H]3O)[C@@H](O)[C@H]2O)=C1

The same reaction in each source database:
- BiGG DECOAR144_2E4Z7Z10Z_m (2,4-dienoyl-CoA reductase (NADPH) (14:4(2E,4Z,7Z,10Z))): Nicotinamide adenine dinucleotide phosphate + (3E,7Z,10Z)-tetradecatrienoyl-CoA = H+ + Nicotinamide adenine dinucleotide phosphate - reduced + (2E,4Z,7Z,10Z)-tetradecatetraenoyl-CoA
